APBB2 (amyloid beta (A4) precursor protein-binding, family B, member 2)
Signalling relations curated in SPIKE. Organism: Homo sapiens.

- Member of: APBBs (family)
- Interacts with: APP (IP) [PMID 16189514]; APLP2 (IP) [PMID 16189514]; APPL2 (IP) [PMID 8855266]; ATP6V0A4 (Y2H) [PMID 8855266]; EGFR [PMID 16273093]